neutrophil migration enabled by c3a.1 Drer
Organism: Danio rerio
Type: Gene Ontology causal activity model
Gene products: c3a.1

Activities:
1. activity of c3a.1 [mutant phenotype: PMID 32973200]
   is causally upstream of or within positive regulation of neutrophil migration [mutant phenotype: PMID 32973200]